ETNK2: innate immunity interactions
Curated in InnateDB. Organism: Homo sapiens.

- EGR1 interacts with ETNK2 (physical association; ETNK2 dna). chromatin immunoprecipitation assay, prostate cancer cell line, PMID 19032775